Organism: Mus musculus
Specific function: Activates CDC42, a member of the Ras-like family of Rho- and Rac proteins, by exchanging bound GDP for free GTP. Activates JNK1 via CDC42 but not RAC1. Binds to phosphatidylinositol 4,5-bisphosphate, phosphatidylinositol 3,4,5-trisphosphate, phosphatidylinositol 5-monophosphate, phosphatidylinositol 4-monophosphate and phosphatidylinositol 3-monophosphate.
Domains: PH (PF00169), FYVE (PF01363), RhoGEF (PF00621)

## Associated metabolites
Phosphatidylinositol 3,4,5-trisphosphate

## Gene Ontology
Biological process: filopodium assembly; positive regulation of JUN kinase activity; cytoskeleton organization
Cellular component: cytoplasm; cytoskeleton; nucleus; early endosome; early endosome membrane; ruffle membrane; ruffle
Molecular function: metal ion binding; phosphatidylinositol phosphate binding; guanyl-nucleotide exchange factor activity

## References
PMID 15489334, PMID 16141072, PMID 21183079, PMID 10458911

Protein: FYVE, RhoGEF and PH domain-containing protein 2 (gene FGD2, UniProt Q8BY35, HMDBP14126)